ZNF532
Organism: Homo sapiens
Identifier: Q9HCE3
Protein name: Zinc finger protein 532

Regulation collected from pathway and interaction resources:
- AR (Androgen receptor) regulates transcription of ZNF532 [HTRIdb; PMID 20610535]

Intercellular roles and location: intracellular